DNA modification in Enterobacteria phage T6 (Bacteriophage T6)

Class: Genetic information processing

Member: Beta-glucosyl-HMC-alpha-glucosyl-transferase, UniProt Q06718, EC 2.4.1.-
  Function: Transfers a gentiobiosyl-group on a hydroxymethylcytosine residue in DNA. Is involved in a DNA modification process to protects the phage genome against its own nucleases and the host restriction endonuclease system.
